KDELR2 (KDEL (Lys-Asp-Glu-Leu) endoplasmic reticulum protein retention receptor 2)
Signalling relations curated in SPIKE. Organism: Homo sapiens.

Interacts with: SERINC3 (Y2H) [PMID 17145710, 17353931]